A KEGG ortholog group

[Pathways]
* Protein digestion and absorption (map04974)

[Functional classification]
* KEGG Orthology (KO) > Brite Hierarchies > Protein families: signaling and cellular processes > Transporters
* Transporters > Solute carrier family (SLC) > SLC15: Proton oligopeptide cotransporter

The ortholog described above: solute carrier family 15 (oligopeptide transporter), member 1
KEGG ortholog K14206
Symbol: SLC15A1, PEPT1

[Genes in model organisms]
* Homo sapiens (human): SLC15A1
* Mus musculus (house mouse): Slc15a1
* Drosophila melanogaster (fruit fly): CG2930, yin
* Caenorhabditis elegans (nematode): pept-2, pept-3, pept-1
* Rattus norvegicus (rat): Slc15a1
* Danio rerio (zebrafish): slc15a1a, slc15a1b

[Cross-references]
* GO: 0015333
* TC: 2.A.17.4.1 2.A.17.4.2

[References]
* Liang R et al. Human intestinal H+/peptide cotransporter. Cloning, functional expression, and chromosomal localization. J Biol Chem 270:6456-63 (1995) PMID:7896779
* Daniel H. Molecular and integrative physiology of intestinal peptide transport. Annu Rev Physiol 66:361-84 (2004) doi:10.1146/annurev.physiol.66.032102.144149
* Meredith D and Boyd CA. Structure and function of eukaryotic peptide transporters. Cell Mol Life Sci 57:754-78 (2000) doi:10.1007/s000180050040
* Daniel H and Kottra G. The proton oligopeptide cotransporter family SLC15 in physiology and pharmacology. Pflugers Arch 447:610-8 (2004) doi:10.1007/s00424-003-1101-4
